GPD1 (glycerol-3-phosphate dehydrogenase 1 (soluble))
Signalling relations curated in SPIKE. Organism: Homo sapiens.

Interacts with: PTN (IP) [PMID 16169070, 16713569]